# Neurodevelopmental disorder with spastic quadriplegia and brain abnormalities with or without seizures
KEGG disease H02861
Category: Congenital malformation

Neurodevelopmental disorder with spastic quadriplegia and brain abnormalities with or without seizures (NEDSBAS) is caused by homozygous mutations in the WDR45B gene and is characterized by profound developmental delay, early-onset refractory epilepsy, progressive spastic quadriplegia and contractures, and brain malformations.

Genes:
  WDR45B (WD repeat domain 45B)

Pathways:
  Autophagy - animal (hsa04140)

Networks:
  Autophagy (nt06532)

Classification:
  Human diseases in ICD-11 classification > 20 Developmental anomalies > LD90  Conditions with disorders of intellectual development as a relevant clinical feature
  Pathway-based classification of diseases > Cellular processes > nt06532  Autophagy

Cross-references:
  ICD-11: LD90.Y
  OMIM: 617977

References:
  Suleiman J et al. WDR45B-related intellectual disability, spastic quadriplegia, epilepsy, and cerebral hypoplasia: A consistent neurodevelopmental syndrome. Clin Genet 93:360-364 (2018) doi:10.1111/cge.13054
